L-homocysteine biosynthesis in Halobacterium salinarum (strain ATCC 700922 / JCM 11081 / NRC-1) (Halobacterium halobium)

Class: Amino-acid biosynthesis

Sub-pathway: L-homocysteine from S-adenosyl-L-homocysteine
Step 1 of 1: Adenosylhomocysteinase, gene ahcY (VNG_2251G), UniProt Q9HN50, EC 3.13.2.1
  S-adenosyl-L-homocysteine + H2O = L-homocysteine + adenosine [RHEA:21708]
  Cofactors: NAD(+)
  Location: Cytoplasm
  Evidence for the pathway: by sequence model
